Relations of Homo sapiens FAM167A-AS1 in Comparative Toxicogenomics Database, through Pathway Commons

FAM167A-AS1 is affected by aflatoxin B1 [PMID 27153756]; benzo[a]pyrene [PMID 27901495]; bisphenol A [PMID 31601247]; butanal [PMID 26079696]; propofol [PMID 35238236].